Occurrence, Cytoplasmic vacuolization (Renal tubule) leads to Decreased, Renal plasma flow
Key event relationship 818, AOP-Wiki
Upstream event: Occurrence, Cytoplasmic vacuolization (Renal tubule)
Downstream event: Decreased, Renal plasma flow

Taxa (evidence): Sprague-Dawley, human

Part of:
- Kidney dysfunction by decreased thyroid hormone (AOP 128)